Pathway figure: DNA in extracellular vesicles: from evolution to its current application in health and disease
Paper: DNA in extracellular vesicles: from evolution to its current application in health and disease. Jamal Ghanam, et al. Cell Biosci. 2022;12:37. PMC8961894, F2

Caption: The putative origin of EV-DNA. The exact mechanisms of EV-DNA packaging remain obscure. 1 In micronucleated cells, EV-DNA loading may occur in the cytoplasm via the endosomal tetraspanins like CD63. 2 cfDNA released by dead cells could also be a source of EV-DNA by sticking on the surface of released EVs. Upon uptake, EV-DNA induces the expression of pro-inflammatory cytokines through the so-called cGAS/STING pathway. Figure generated in Biorender
